PON2: innate immunity interactions
Curated in InnateDB. Organism: Homo sapiens.

ADRB2 physically associates with PON2 (physical association). coimmunoprecipitation, epithelial cell, embryonic kidney cell line, PMID 23798571